Increased neurokinin A (NKA) by neuronal cells leads to Increased Respiratory irritability and Chronic Cough,
Key event relationship 1773, AOP-Wiki
Upstream event: Increased neurokinin A (NKA) by neuronal cells
Downstream event: Increased Respiratory irritability and Chronic Cough,

Part of:
- Volatile Organic Chemicals Activate TRPA1 Receptor to Induce Sensory Pulmonary Irritation (AOP 196)